GAS6 (growth arrest-specific 6)
Signalling relations curated in SPIKE. Organism: Homo sapiens.

- Interacts with: AXL [PMID 16362042]